EC 1.1.1.404: tetrachlorobenzoquinone reductase (BRENDA)
Synonyms: 2,3,5,6-tetrachlorobenzoquinone reductase, PcpD, TCBQ reductase
MetaCyc pathways: pentachlorophenol degradation

Protein in Sphingobium chlorophenolicum: pcpD (M9WLE1) [Dai 2003, Rudolph 2014a]; pcpD (Q47914) [Chen 2008]; pcpD (M9WIZ7), pcpD (M9WLE1) [Yadid 2013]; studied in [Rudolph 2014b]
Natural substrates and products in Sphingobium chlorophenolicum: 2,3,5,6-tetrachlorohydroquinone + NAD+ -> 2,3,5,6-tetrachloro-1,4-benzoquinone + NADH + H+ [Rudolph 2014a]; 2,3,5,6-tetrachloro-1,4-benzoquinone + NADH + H+ -> 2,3,5,6-tetrachlorohydroquinone + NAD+ [Yadid 2013]; 2,3,5,6-tetrachlorohydroquinone + NAD+ -> 2,3,5,6-tetrachloro-1,4-benzoquinone + NADH + H+ (the enzyme participates in the degradation of pentachlorophenol) [Rudolph 2014b]
Substrates and products in Sphingobium chlorophenolicum: 2,3,5,6-tetrachlorohydroquinone + NADP+ -> 2,3,5,6-tetrachloro-1,4-benzoquinone + NADPH + H+ [Dai 2003]; 2,3,5,6-tetrachlorohydroquinone + NAD+ -> 2,3,5,6-tetrachloro-1,4-benzoquinone + NADH + H+ [Chen 2008, Rudolph 2014b]; 2,6-dichloroindophenol + NADH + H+ -> reduced 2,6-dichloroindophenol + NAD+ [Yadid 2013]; cytochrome c + NADPH + H+ -> reduced cytochrome c + NADP+ [Yadid 2013]
Cofactors in Sphingobium chlorophenolicum: FMN [Rudolph 2014a, Yadid 2013]; [2Fe-2S]-center [Rudolph 2014a]; FMN (the putative binding pocket is adjacent to the cofactor flavin mononucleotide and the 2Fe-2S cluster) [Chen 2008]; [2Fe-2S]-center (the putative binding pocket is adjacent to the cofactor flavin mononucleotide and the 2Fe-2S cluster) [Chen 2008]; NADH [Yadid 2013]; NADPH (poor activity with NADPH) [Yadid 2013]; FMN (the enzyme is a homotrimer containing a flavin and an Fe2S2 cluster in each subunit) [Rudolph 2014b]; [2Fe-2S]-center (the enzyme is a homotrimer containing a flavin and an Fe2S2 cluster in each subunit) [Rudolph 2014b]
Metals and ions in Sphingobium chlorophenolicum: Iron (protein contains 1.7 mol of iron per mol) [Chen 2008]
Activators (+) in Sphingobium chlorophenolicum: tetrachlorohydroquinone (activity of PcpD is stimulated by tetrachlorohydroquinone at low concentrations but inhibited at high concentrations. 83% increase in activity at 0.1 mM tetrachlorohydroquinone, 60% loss of activity at 0.2 mM tetrachlorohydroquinone) [Chen 2008]
Inhibitors (-) in Sphingobium chlorophenolicum: Pentachlorophenol (competitive, 55% loss of activity at 0.1 mM) [Chen 2008]; tetrachlorohydroquinone (activity of PcpD is stimulated by tetrachlorohydroquinone at low concentrations but inhibited at high concentrations. 83% increase in activity at 0.1 mM tetrachlorohydroquinone, 60% loss of activity at 0.2 mM tetrachlorohydroquinone) [Chen 2008]
KM in Sphingobium chlorophenolicum: 0.0115 mM for NADH (pH 7.6, 22°C) [Yadid 2013]; 0.0176 mM for cytochrome c (pH 7.6, 22°C) [Yadid 2013]; 0.0383 mM for 2,6-dichloroindophenol (pH 7.6, 22°C) [Yadid 2013]; 1.21 mM for NADPH (pH 7.6, 22°C) [Yadid 2013]
kcat in Sphingobium chlorophenolicum: 3.7 s-1 for NADPH (pH 7.6, 22°C) [Yadid 2013]; 9.1 s-1 for cytochrome c (pH 7.6, 22°C) [Yadid 2013]; 14.1 s-1 for 2,6-dichloroindophenol (pH 7.6, 22°C) [Yadid 2013]; 20.1 s-1 for NADH (pH 7.6, 22°C) [Yadid 2013]
kcat/KM in Sphingobium chlorophenolicum: 3.1 mM-1 s-1 for NADPH (pH 7.6, 22°C) [Yadid 2013]; 368 mM-1 s-1 for 2,6-dichloroindophenol (pH 7.6, 22°C) [Yadid 2013]; 510 mM-1 s-1 for cytochrome c (pH 7.6, 22°C) [Yadid 2013]; 1740 mM-1 s-1 for NADH (pH 7.6, 22°C) [Yadid 2013]; 12000 mM-1 s-1 for 2,3,5,6-tetrachloro-1,4-benzoquinone (pH 7.6, 22°C) [Yadid 2013]
Specific activity in Sphingobium chlorophenolicum: 2.1 µmol/min/mg (pH 7.0, 25°C) [Chen 2008]
Function in Sphingobium chlorophenolicum: physiological function (a mutant strain lacking functional PcpD has an impaired ability to remove pentachlorophenol from the medium but removes tetrachlorophenol from the medium at the same rate as does the wild-type strain) [Dai 2003]; physiological function (TCBQ reductase is the second enzyme in the pentachlorophenol degradation pathway. It rescues the nonproductive diradical complex generated by pentachlorophenol hydroxylase via two fast sequential one-electron transfers) [Rudolph 2014a]; physiological function (tetrachlorohydroquinone reductase PcpD catalyzes the reduction of tetrachlorohydroquinone to tetrachlorohydroquinone. In the presence of PcpD, tetrachlorohydroquinone formed by pentachlorophenol hydroxylase PcpB is sequestered until it is reduced to the less toxic tetrachlorohydroquinone, protecting the bacterium from the toxic effects of tetrachlorohydroquinone and maintaining flux through the pathway. Deletion of pcpD results in increased sensitivity to phenols that are degraded via a benzoquinone intermediate) [Yadid 2013]; metabolism (the enzyme participates in the degradation of pentachlorophenol) [Rudolph 2014b]
Expression in Sphingobium chlorophenolicum: up-regulated (expression of PcpD is induced in the presence of pentachlorophenol) [Dai 2003]
Subunits in Sphingobium chlorophenolicum: homotrimer (3 * 36000, SDS-PAGE, 3 * 36500, mass spectrometry, 3 * 36500, calculated) [Chen 2008]; homotrimer (3 * 36000, calculated) [Yadid 2013]; homotrimer [Rudolph 2014b]
Molecular weight in Sphingobium chlorophenolicum: protein exists as trimer, dynamic light scattering [Chen 2008]; 36000 Da [Chen 2008, Yadid 2013]; 36500 Da [Chen 2008]; 100000 Da (gel fitlration) [Yadid 2013]
pH optimum in Sphingobium chlorophenolicum: 7 [Chen 2008]
pH range in Sphingobium chlorophenolicum: 5 (70% of maximum activity) [Chen 2008]; 8 (20% of maximum activity) [Chen 2008]
Crystal structure in Sphingobium chlorophenolicum: homology modeling of structure. The active site is slightly positively charged and situated in a deep pit on the surface. The putative binding pocket is adjacent to the cofactor flavin mononucleotide and the 2Fe-2S cluster. It is formed mainly by residues Ser78, Arg79, Phe225, Gly226, Ala227, Ala228, Leu229, Gln275 and the cofactor FMN [Chen 2008]
Cloning in Sphingobium chlorophenolicum: expression in Pseudomonas aeruginosa [Dai 2003]; expression in Eshcerichia coli [Chen 2008]
Purification in Sphingobium chlorophenolicum: recombinant protein,. Purified enzyme is colorless [Chen 2008]; recombinant protein, golden-brown enzyme with a spectrum consistent with the presence of both a flavin and an iron-sulfur cluster [Yadid 2013]
Names used in Sphingobium chlorophenolicum: 2,3,5,6-tetrachlorobenzoquinone reductase [Rudolph 2014a]; PcpD [Rudolph 2014a]; TCBQ reductase [Rudolph 2014a, Rudolph 2014b]

Protein in Sphingobium chlorophenolicum ATCC 39723: pcpD (M9WLE1) [Dai 2003]; pcpD (Q47914) [Chen 2008]
Substrates and products in Sphingobium chlorophenolicum ATCC 39723: 2,3,5,6-tetrachlorohydroquinone + NADP+ -> 2,3,5,6-tetrachloro-1,4-benzoquinone + NADPH + H+ [Dai 2003]; 2,3,5,6-tetrachlorohydroquinone + NAD+ -> 2,3,5,6-tetrachloro-1,4-benzoquinone + NADH + H+ [Chen 2008]

Protein in Sphingobium chlorophenolicum RA2: pcpD (M9WIZ7) [Yadid 2013]
Natural substrates and products in Sphingobium chlorophenolicum RA2: 2,3,5,6-tetrachloro-1,4-benzoquinone + NADH + H+ -> 2,3,5,6-tetrachlorohydroquinone + NAD+ [Yadid 2013]
Substrates and products in Sphingobium chlorophenolicum RA2: 2,6-dichloroindophenol + NADH + H+ -> reduced 2,6-dichloroindophenol + NAD+ [Yadid 2013]; cytochrome c + NADPH + H+ -> reduced cytochrome c + NADP+ [Yadid 2013]

References:
[Dai 2003] Dai, M.; Rogers, J.B.; Warner, J.R.; Copley, S.D. A previously unrecognized step in pentachlorophenol degradation in Sphingobium chlorophenolicum is catalyzed by tetrachlorobenzoquinone reductase (PcpD) (2003), J. Bacteriol., 185, 302-310.
[Rudolph 2014a] Rudolph, J.; Erbse, A.H.; Behlen, L.S.; Copley, S.D. A radical intermediate in the conversion of pentachlorophenol to tetrachlorohydroquinone by Sphingobium chlorophenolicum (2014), Biochemistry, 53, 6539-6549.
[Chen 2008] Chen, L.; Yang, J. Biochemical characterization of the tetrachlorobenzoquinone reductase involved in the biodegradation of pentachlorophenol (2008), Int. J. Mol. Sci., 9, 198-212.
[Yadid 2013] Yadid, I.; Rudolph, J.; Hlouchova, K.; Copley, S.D. Sequestration of a highly reactive intermediate in an evolving pathway for degradation of pentachlorophenol (2013), Proc. Natl. Acad. Sci. USA, 110, E2182-E2190.
[Rudolph 2014b] Rudolph, J.; Erbse, A.H.; Behlen, L.S.; Copley, S.D. A radical intermediate in the conversion of pentachlorophenol to tetrachlorohydroquinone by Sphingobium chlorophenolicum (2014), Biochemistry, 53, 6539-6549 .